Curated chemical-gene interactions, Comparative Toxicogenomics Database
Organism: Rattus norvegicus

Effects on cell and tissue processes:
- the compound inhibits the reaction [Baclofen affects excitatory postsynaptic potential], in Supraoptic Nucleus, Neurons (PMID 10858618)
- the compound inhibits the reaction [Baclofen affects inhibitory postsynaptic potential], in Supraoptic Nucleus, Neurons (PMID 10858618)

Compound: 2-hydroxysaclofen (MeSH C057491)
